# GP1BB
Organism: Homo sapiens
Identifier: P13224
Protein name: Platelet glycoprotein Ib beta chain

Regulation collected from pathway and interaction resources:
1. PRKACA (cAMP-dependent protein kinase catalytic subunit alpha) inhibits GP1BB [HPRD, HPRD-phos, PhosphoPoint, PhosphoSite, SIGNOR, iPTMnet, phosphoELM; PMID 18088087, 19651622, 20058876, 20166139, 2504723, 89359414]
2. F11 (Coagulation factor XI) acts on GP1BB [Cellinker; PMID 19286885]
3. F12 (Coagulation factor XII) acts on GP1BB [Cellinker; PMID 19286885]
4. F2 (Prothrombin) acts on GP1BB [CellTalkDB, Fantom5, STRING, iTALK; PMID 32196115]
5. THBS1 (Thrombospondin-1) acts on GP1BB [Cellinker; PMID 19286885]
6. VWF (von Willebrand factor) activates GP1BB [Cellinker, Wang; PMID 19286885]
7. Signalling regulators without a cited paper, each acts on GP1BB: PRKX, PRKY [HPRD, PhosphoSite, phosphoELM]
8. GATA1 (Erythroid transcription factor) induces transcription of GP1BB [ENCODE-proximal, TRRUST, DoRothEA confidence D; PMID 11418466, 8703016]
9. Phosphorylation at Ser191 by PRKACA [HPRD, KEA, PhosphoSite, SIGNOR, phosphoELM; PMID 18088087, 19651622, 20058876, 20166139, 2504723, 89359414]; PRKX [HPRD, PhosphoSite, phosphoELM]; PRKY [HPRD, PhosphoSite, phosphoELM]
10. Phosphorylation at Ser396 by PRKACA [KEA; PMID 2504723]
11. Binding partners, no direction known: GP1BA [HINT, IntAct, Lit-BM-17, MPPI, Wang; PMID 18674540, 9325245, 18789323]; GP1BB [HINT, Lit-BM-17; PMID 18674540, 21908432]; GP9 [HPRD, Wang; PMID 12036872]; YWHAZ [BioGRID, HINT, HPRD, Lit-BM-17; PMID 8034572, 10627461, 9454760, 9425086]

Intercellular roles and location: adhesion, cell adhesion, cell surface, cell surface ligand, extracellular, intracellular, matrix adhesion, plasma membrane, plasma membrane transmembrane, receptor, transmembrane, transmembrane predicted